SynGO synapse annotation of Fabp5
Organism: Mus musculus
Type: Gene Ontology causal activity model
Rationale: Figure 3: synaptic localization of FABP5 was investigated in the dorsal raphe nucleus (DRn) of wildtype and FABP5 knockout mice using postembedding immunogold electron microscopy. Gold particles were observed in knockouts, so authors relied on statistical testing to conclude subcellular localization of FABP5. Cytoplasmic FABP5 was observed in postsynapse and postsynaptic density, but not at the presynapse (when compared to knockouts).. Experimental description: M&M: "Immunofluorescence and Electron Microscopy. DRn sections (30-50 μm) from wild-type and FABP5 KO mice were processed with rabbit anti-FABP5 at 1:500 dilution for immunofluorescence and electron microscopy analysis." antibody: "FABP5 antibody (Biovendor RD184060100, RRID: AB-344491)"

Annotated activities:
1. activity of Fabp5 [PMID 29531087]
   occurs in: postsynaptic cytosol (part of glutamatergic synapse (part of brainstem)) [PMID 29531087]

Gene products: Fabp5